Pathway figure: FGF signaling pathway in the control of cell migration in Drosophila
Paper: Downstream-of-FGFR Is a Fibroblast Growth Factor-Specific Scaffolding Protein and Recruits Corkscrew upon Receptor Activation. Valérie Petit, et al. Mol Cell Biol. 2004 May;24(9):3769-3781. PMC387756, FIG. 7
Possible Drosophila melanogaster genes, matched automatically to the figure's text: btl, bnl, csw, ras, Raf

Caption: Schematic model of the FGF signaling pathway in the control of cell migration in Drosophila. HSPG, heparan sulfate proteoglycan. See Results and Discussion for details.
